Alglucerase (JAN/USAN/INN)
KEGG drug D02810
Also called: Ceredase (TN)

[Properties]
  Formula: C2532H3854N672O711S16
  Exact mass: 55562.1608
  Mol weight: 55596.83
  Type: Peptide Enzyme replacement therapy product
  Sequence: ARPCIPKSFG YSSVVCVCNA TYCDSFDPPT FPALGTFSRY ESTRSGRRME LSMGPIQANH TGTGLLLTLQ PEQKFQKVKG FGGAMTDAAA LNILALSPPA QNLLLKSYFS EEGIGYNIIR VPMASCDFSI RTYTYADTPD DFQLHNFSLP EEDTKLKIPL IHRALQLAQR PVSLLASPWT SPTWLKTNGA VNGKGSLKGQ PGDIYHQTWA RYFVKFLDAY AEHKLQFWAV TAENEPSAGL LSGYPFQCLG FTPEHQRDFI ARDLGPTLAN STHHNVRLLM LDDQRLLLPH WAKVVLTDPE AAKYVHGIAV HWYLDFLAPA KATLGETHRL FPNTMLFASE ACVGSKFWEQ SVRLGSWDRG MQYSHSIITN LLYHVVGWTD WNLALNPEGG PNWVRNFVDS PIIVDITKDT FYKQPMFYHL GHFSKFIPEG SQRVGLVASQ KNDLDAVALM HPDGSAVVVV LNRSSKDVPL TIKDPAVGFL ETISPGYSIH TYLWRRQ

[Efficacy]
  Lysosomal storage disease treatment, Enzyme replacement (glucocerebrosidase)

[Targets]
  GBA* [HSA_VAR:2629v1]

[Pathways of the targets]
  Other glycan degradation (hsa00511)
  Sphingolipid metabolism (hsa00600)
  Lysosome biogenesis (hsa04142)

[Classification]
  Anatomical Therapeutic Chemical (ATC) classification > A ALIMENTARY TRACT AND METABOLISM > A16 OTHER ALIMENTARY TRACT AND METABOLISM PRODUCTS > A16A OTHER ALIMENTARY TRACT AND METABOLISM PRODUCTS > A16AB Enzymes > A16AB01 Alglucerase
  Target-based classification of drugs > Enzymes > Hydrolases (EC3) > Glycosidases > GBA* [HSA_VAR:2629v1]

[Comment]
  Treatment of Gaucher disease
  ATC code: A16AB01

[Cross-references]
  CAS: 143003-46-7
  PubChem: 17396968
